# Isocitrate dehydrogenase 3 (NAD+) gamma isoform a (gene IDH3G, UniProt Q58DM0, BMDBP01104)

Organism: Bos taurus
Type: enzyme
General function: Energy production and conversion

## Associated metabolites
NADH